# References for The Self-assembled Peptide-bound Ni2+ Metallomacrocycle (SPNM) Family (TC 1.D.228)

Huang, L.B., F. Mamiya, M. Baaden, E. Yashima, and M. Barboiu. (2023). Self-Assembling Peptide-Appended Metallomacrocycle Pores for Selective Water Translocation. ACS Appl Mater Interfaces 15: 40133-40139.